Organism: Streptococcus pyogenes serotype M2 (strain MGAS10270)

Sub-pathway: (S)-lactate from pyruvate
Step 1 of 1: L-lactate dehydrogenase, gene ldh (MGAS10270_Spy0987), UniProt Q1JGU2, EC 1.1.1.27
  (S)-lactate + NAD(+) = pyruvate + NADH + H(+) [RHEA:23444]
  Regulation: Allosterically activated by fructose 1,6-bisphosphate (FBP).
  Location: Cytoplasm
  Evidence for the pathway: by sequence model

Pathway: pyruvate fermentation to lactate (fermentation) in Streptococcus pyogenes serotype M2 (strain MGAS10270).
